Category: IZUMO Sperm-Egg Fusion Protein 1 (IZUMO1)
Organism: Homo sapiens
Source: TCDB, family

Members (4):
IZUMO1, IZUMO2, IZUMO3, IZUMO4